Organism: Homo sapiens
Source: UniProt keyword, keyword

Members (16):
- AKAP9, ANK2, CACNA1C, CALM1, CALM2, CALM3, CAV3, KCNE1, KCNE2, KCNH2, KCNJ2, KCNJ5, KCNQ1, SCN4B, SCN5A, SNTA1

Category: Long QT syndrome